MEOX2 (mesenchyme homeobox 2)
Signalling relations curated in SPIKE. Organism: Homo sapiens.

Upstream: MIR130A inhibits (-) MEOX2 [Chen 2008, PMID 17957028]
Interacts with: TULP2 (IP) [PMID 16189514, 16713569]; PAX3 (IP) [PMID 11423130, 16713569]; PAX1 (IP) [PMID 16713569]; VIP (IP) [PMID 16189514, 16713569]; RND2 (IP) [PMID 16189514, 16713569]; HSPA2 (IP) [PMID 16713569]; KRTAP4-12 (IP) [PMID 16189514, 16713569]; SAMM50 (Y2H) [PMID 16189514, 17145710]